Organism: Mycobacteroides abscessus (strain ATCC 19977 / DSM 44196 / CCUG 20993 / CIP 104536 / JCM 13569 / NCTC 13031 / TMC 1543 / L948) (Mycobacterium abscessus)

Sub-pathway: heme O from protoheme
Step 1 of 1: Protoheme IX farnesyltransferase, gene ctaB (MAB_2758c), UniProt B1MC66, EC 2.5.1.141
  heme b + (2E,6E)-farnesyl diphosphate + H2O = Fe(II)-heme o + diphosphate [RHEA:28070]
  Location: Cell membrane; Multi-pass membrane protein
  Function: Converts heme B (protoheme IX) to heme O by substitution of the vinyl group on carbon 2 of heme B porphyrin ring with a hydroxyethyl farnesyl side group.
  Evidence for the pathway: by sequence model

Pathway: heme O biosynthesis (porphyrin-containing compound metabolism) in Mycobacteroides abscessus (strain ATCC 19977 / DSM 44196 / CCUG 20993 / CIP 104536 / JCM 13569 / NCTC 13031 / TMC 1543 / L948) (Mycobacterium abscessus).
